Possible Homo sapiens genes, matched automatically to the figure's text: DEPTOR, EZH2, MTOR, MLST8

Caption: mTORC1 is activated in SLE CD4+ T cells. Activation of mTORC1 promotes metabolic reprogramming and increases glycolysis in CD4+ T cells. miR-26 and miR-101 biogenesis is inhibited by higher glycolysis level, limiting post-transcriptional suppression of EZH2 and leading to increased EZH2 levels. TCR: T cell receptor; PRC2: polycomb repressive complex 2.
Paper: Increased Expression of EZH2 Is Mediated by Higher Glycolysis and mTORC1 Activation in Lupus CD4+ T Cells. Xiaoqing Zheng, et al. Immunometabolism. ;2(2):e200013. PMC7213603, Figure 4
Pathway figure: Schematic representation for a proposed pathway showing upstream regulation of EZH2 in SLE CD4+ T cells
